Pathway: LPS lipid A biosynthesis
Organism: Vibrio cholerae serotype O1 (strain ATCC 39541 / Classical Ogawa 395 / O395)

Class: Bacterial outer membrane biogenesis

Member: Bifunctional protein GlmU, gene glmU (VC0395_A2530), UniProt A5F461, EC 2.7.7.23, 2.3.1.157
  alpha-D-glucosamine 1-phosphate + acetyl-CoA = N-acetyl-alpha-D-glucosamine 1-phosphate + CoA + H(+) [RHEA:13725]
  N-acetyl-alpha-D-glucosamine 1-phosphate + UTP + H(+) = UDP-N-acetyl-alpha-D-glucosamine + diphosphate [RHEA:13509]
  Cofactors: Mg(2+)
  Location: Cytoplasm
  Evidence for the pathway: by sequence model
Member: Lipid-A-disaccharide synthase, gene lpxB (VC0395_A1838), UniProt A5F627, EC 2.4.1.182
  a lipid X + a UDP-2-N,3-O-bis[(3R)-3-hydroxyacyl]-alpha-D-glucosamine = a lipid A disaccharide + UDP + H(+) [RHEA:67828]
  Evidence for the pathway: by sequence model
